Lipopolysaccharides (part 32 of 46)
Homo sapiens, Comparative Toxicogenomics Database, MeSH D008070

- Glucosamine promotes the reaction [Lipopolysaccharides results in increased expression of PTGS2 mRNA] (PMID 38437956)
- guizhi-fuling inhibits the reaction [Lipopolysaccharides results in increased expression of PTGS2 mRNA] (PMID 33149750)
- honokiol inhibits the reaction [Lipopolysaccharides results in increased expression of PTGS2 protein] (PMID 21147091)
- Ketoprofen inhibits the reaction [[Lipopolysaccharides results in increased expression of PTGS2 mRNA] which results in increased chemical synthesis of Dinoprostone] (PMID 11095985)
- Levamisole inhibits the reaction [Lipopolysaccharides results in increased expression of PTGS2 mRNA] (PMID 15047127)
- Levamisole inhibits the reaction [Lipopolysaccharides results in increased expression of PTGS2 protein] (PMID 15047127)
- [Lipopolysaccharides co-treated with Nicotine] results in increased expression of PTGS2 mRNA (PMID 23199342)
- [Lipopolysaccharides co-treated with Nicotine] results in increased expression of PTGS2 protein (PMID 23199342)
- [Lipopolysaccharides co-treated with Tetradecanoylphorbol Acetate] results in increased expression of PTGS2 mRNA (PMID 21807015)
- [Lipopolysaccharides co-treated with Tetradecanoylphorbol Acetate] results in increased expression of PTGS2 protein (PMID 21807015)
- [Lipopolysaccharides results in increased activity of PTGS2 protein] which results in increased chemical synthesis of Dinoprostone (PMID 21269535)
- [Lipopolysaccharides results in increased activity of PTGS2 protein] which results in increased chemical synthesis of Thromboxane A2 (PMID 21269535)
- [Lipopolysaccharides results in increased activity of PTGS2 protein] which results in increased chemical synthesis of Thromboxane B2 (PMID 19934399)
- Lipopolysaccharides results in increased expression of and results in increased activity of PTGS2 protein (PMID 15964894, 7575673)
- [Lipopolysaccharides results in increased expression of and results in increased activity of PTGS2 protein] which results in increased abundance of Dinoprostone (PMID 7575673)
- [Lipopolysaccharides results in increased expression of PTGS2 mRNA] which results in increased chemical synthesis of Dinoprost (PMID 20844277)
- [Lipopolysaccharides results in increased expression of PTGS2 mRNA] which results in increased chemical synthesis of Dinoprostone (PMID 11095985, 14984594, 20844277)
- [Lipopolysaccharides results in increased expression of PTGS2 mRNA] which results in increased secretion of Dinoprostone (PMID 21913898)
- [Lipopolysaccharides results in increased expression of PTGS2 mRNA] which results in increased secretion of prostaglandin F1 (PMID 21913898)
- [Lipopolysaccharides results in increased expression of PTGS2 protein] which results in increased chemical synthesis of and results in increased secretion of Dinoprostone (PMID 22771391)
- [Lipopolysaccharides results in increased expression of PTGS2 protein] which results in increased chemical synthesis of Dinoprostone (PMID 15529353, 18507870, 21147091)
- manoalide inhibits the reaction [Lipopolysaccharides results in increased expression of and results in increased activity of PTGS2 protein] (PMID 7575673)
- manoalide inhibits the reaction [[Lipopolysaccharides results in increased expression of and results in increased activity of PTGS2 protein] which results in increased chemical synthesis of Dinoprostone] (PMID 7575673)
- Masoprocol inhibits the reaction [Lipopolysaccharides results in increased expression of PTGS2 protein] (PMID 7575673)
- Melitten inhibits the reaction [[Lipopolysaccharides results in increased expression of PTGS2 protein] which results in increased chemical synthesis of Dinoprostone] (PMID 15529353)
- N-(2-cyclohexyloxy-4-nitrophenyl)methanesulfonamide inhibits the reaction [Lipopolysaccharides results in increased expression of PTGS2 mRNA] (PMID 11095985)
- N-(2-cyclohexyloxy-4-nitrophenyl)methanesulfonamide inhibits the reaction [[Lipopolysaccharides results in increased expression of PTGS2 mRNA] which results in increased chemical synthesis of Dinoprostone] (PMID 11095985)
- Particulate Matter promotes the reaction [Lipopolysaccharides results in increased expression of PTGS2 mRNA] (PMID 14966191)
- Particulate Matter promotes the reaction [Lipopolysaccharides results in increased expression of PTGS2 protein] (PMID 14966191)
- [peoniflorin co-treated with benzoylpaeoniflorin co-treated with Amygdalin] inhibits the reaction [Lipopolysaccharides results in increased expression of PTGS2 mRNA] (PMID 33149750)
- peoniflorin inhibits the reaction [Lipopolysaccharides results in increased expression of PTGS2 mRNA] (PMID 33149750)
- peoniflorin inhibits the reaction [Lipopolysaccharides results in increased expression of PTGS2 protein] (PMID 33149750)
- Plant Oils inhibits the reaction [Lipopolysaccharides results in increased expression of PTGS2 mRNA] (PMID 21597168)
- pyrazolanthrone inhibits the reaction [Lipopolysaccharides results in increased expression of PTGS2 protein] (PMID 21911040, 24967690)
- Quercetin promotes the reaction [Lipopolysaccharides results in increased expression of PTGS2 mRNA] (PMID 21371465)
- Resveratrol inhibits the reaction [[Adenosine Triphosphate co-treated with Lipopolysaccharides] results in increased expression of PTGS2 protein] (PMID 24149798)
- Resveratrol inhibits the reaction [[Lipopolysaccharides co-treated with Nicotine] results in increased expression of PTGS2 protein] (PMID 23199342)
- Resveratrol inhibits the reaction [Lipopolysaccharides results in increased expression of PTGS2 mRNA] (PMID 21371465, 22771391, 38437956)
- Resveratrol inhibits the reaction [[Lipopolysaccharides results in increased expression of PTGS2 mRNA] which results in increased chemical synthesis of Dinoprost] (PMID 20844277)
- Resveratrol inhibits the reaction [[Lipopolysaccharides results in increased expression of PTGS2 mRNA] which results in increased chemical synthesis of Dinoprostone] (PMID 20844277)
- Resveratrol inhibits the reaction [Lipopolysaccharides results in increased expression of PTGS2 protein] (PMID 19938227, 22771391, 26497626)
- Resveratrol inhibits the reaction [[Lipopolysaccharides results in increased expression of PTGS2 protein] which results in increased chemical synthesis of and results in increased secretion of Dinoprostone] (PMID 22771391)
- [S-(1,2-dichlorovinyl)cysteine co-treated with Lipopolysaccharides] results in increased expression of PTGS2 mRNA (PMID 35811015)
- S-(1,2-dichlorovinyl)cysteine inhibits the reaction [Lipopolysaccharides results in increased expression of PTGS2 mRNA] (PMID 35811015)
- scalaradial inhibits the reaction [Lipopolysaccharides results in increased expression of and results in increased activity of PTGS2 protein] (PMID 7575673)
- scalaradial inhibits the reaction [[Lipopolysaccharides results in increased expression of and results in increased activity of PTGS2 protein] which results in increased chemical synthesis of Dinoprostone] (PMID 7575673)
- Simvastatin inhibits the reaction [Lipopolysaccharides results in increased expression of PTGS2 protein] (PMID 17038636)
- SIRT1 protein inhibits the reaction [[Lipopolysaccharides co-treated with Nicotine] results in increased expression of PTGS2 mRNA] (PMID 23199342)
- SIRT1 protein inhibits the reaction [[Lipopolysaccharides co-treated with Nicotine] results in increased expression of PTGS2 protein] (PMID 23199342)
- SIRT1 protein promotes the reaction [Resveratrol inhibits the reaction [[Lipopolysaccharides results in increased expression of PTGS2 mRNA] which results in increased chemical synthesis of Dinoprost]] (PMID 20844277)
- SIRT1 protein promotes the reaction [Resveratrol inhibits the reaction [[Lipopolysaccharides results in increased expression of PTGS2 mRNA] which results in increased chemical synthesis of Dinoprostone]] (PMID 20844277)
- tanshinone inhibits the reaction [Lipopolysaccharides results in increased expression of PTGS2 protein] (PMID 24967690)
- Telmisartan inhibits the reaction [Lipopolysaccharides results in increased expression of PTGS2 mRNA] (PMID 22124178)
- Telmisartan inhibits the reaction [Lipopolysaccharides results in increased expression of PTGS2 protein] (PMID 22124178)
- TLR4 protein affects the reaction [Lipopolysaccharides results in increased expression of PTGS2 mRNA] (PMID 24967690)
- TLR4 protein affects the reaction [Lipopolysaccharides results in increased expression of PTGS2 protein] (PMID 24967690)
- TLR4 protein inhibits the reaction [Lipopolysaccharides results in increased expression of PTGS2 protein] (PMID 24967690)
- Tolterodine Tartrate inhibits the reaction [Lipopolysaccharides results in increased expression of PTGS2 protein] (PMID 37702107)
- [Tretinoin co-treated with Lipopolysaccharides co-treated with trichostatin A] results in decreased expression of PTGS2 protein (PMID 16959971)
- [Tretinoin co-treated with Lipopolysaccharides] results in decreased expression of PTGS2 protein (PMID 16959971)
- trichostatin A inhibits the reaction [Lipopolysaccharides results in increased expression of PTGS2 mRNA] (PMID 21911040)
- trichostatin A inhibits the reaction [Lipopolysaccharides results in increased expression of PTGS2 protein] (PMID 21911040)
- trichostatin A inhibits the reaction [[Lipopolysaccharides results in increased expression of PTGS2 protein] which results in increased chemical synthesis of Dinoprostone] (PMID 21911040)
- U 0126 inhibits the reaction [Lipopolysaccharides results in increased expression of PTGS2 protein] (PMID 24967690)
- Vehicle Emissions promotes the reaction [Lipopolysaccharides results in increased expression of PTGS2 mRNA] (PMID 14966191)
- Vehicle Emissions promotes the reaction [Lipopolysaccharides results in increased expression of PTGS2 protein] (PMID 14966191)
- [S-(1,2-dichlorovinyl)cysteine co-treated with Lipopolysaccharides] results in decreased expression of PTK7 mRNA (PMID 35811015)
- [S-(1,2-dichlorovinyl)cysteine co-treated with Lipopolysaccharides] results in decreased expression of PTP4A3 mRNA (PMID 35811015)
- [S-(1,2-dichlorovinyl)cysteine co-treated with Lipopolysaccharides] results in decreased expression of PTPN13 mRNA (PMID 35811015)
- [S-(1,2-dichlorovinyl)cysteine affects the susceptibility to Lipopolysaccharides] which results in increased expression of PTPN14 mRNA (PMID 35811015)
- [S-(1,2-dichlorovinyl)cysteine co-treated with Lipopolysaccharides] results in decreased expression of PTPN14 mRNA (PMID 35811015)
- [S-(1,2-dichlorovinyl)cysteine affects the susceptibility to Lipopolysaccharides] which results in increased expression of PTPN22 mRNA (PMID 35811015)
- [S-(1,2-dichlorovinyl)cysteine co-treated with Lipopolysaccharides] results in decreased expression of PTPN22 mRNA (PMID 35811015)
- [S-(1,2-dichlorovinyl)cysteine affects the susceptibility to Lipopolysaccharides] which results in increased expression of PTPRK mRNA (PMID 35811015)
- [S-(1,2-dichlorovinyl)cysteine affects the susceptibility to Lipopolysaccharides] which results in increased expression of PTPRO mRNA (PMID 35811015)
- [S-(1,2-dichlorovinyl)cysteine co-treated with Lipopolysaccharides] results in decreased expression of PTPRO mRNA (PMID 35811015)
- [S-(1,2-dichlorovinyl)cysteine affects the susceptibility to Lipopolysaccharides] which results in increased expression of PTX3 mRNA (PMID 35811015)
- [S-(1,2-dichlorovinyl)cysteine co-treated with Lipopolysaccharides] results in increased expression of PTX3 mRNA (PMID 35811015)
- [S-(1,2-dichlorovinyl)cysteine affects the susceptibility to Lipopolysaccharides] which results in increased expression of PVR mRNA (PMID 35811015)
- [S-(1,2-dichlorovinyl)cysteine co-treated with Lipopolysaccharides] results in decreased expression of PWWP3A mRNA (PMID 35811015)
- [S-(1,2-dichlorovinyl)cysteine affects the susceptibility to Lipopolysaccharides] which results in increased expression of PXDC1 mRNA (PMID 35811015)
- [S-(1,2-dichlorovinyl)cysteine affects the susceptibility to Lipopolysaccharides] which results in increased expression of PXMP4 mRNA (PMID 35811015)
- [S-(1,2-dichlorovinyl)cysteine affects the susceptibility to Lipopolysaccharides] which results in increased expression of PXYLP1 mRNA (PMID 35811015)
- Acetylcysteine inhibits the reaction [Acrolein promotes the reaction [Lipopolysaccharides results in increased expression of PYCARD protein]] (PMID 36055550)
- Acetylcysteine inhibits the reaction [Lipopolysaccharides results in increased expression of PYCARD protein] (PMID 34791735)
- Acrolein promotes the reaction [Lipopolysaccharides results in increased expression of PYCARD protein] (PMID 36055550)
- [Lipopolysaccharides co-treated with Adenosine Triphosphate] results in decreased expression of PYCARD mRNA (PMID 24149798)
- [Lipopolysaccharides co-treated with Adenosine Triphosphate] results in increased expression of PYCARD protein (PMID 38135199)
- malvidin inhibits the reaction [[Lipopolysaccharides co-treated with Adenosine Triphosphate] results in increased expression of PYCARD protein] (PMID 38135199)
- puerarin inhibits the reaction [Lipopolysaccharides results in increased expression of PYCARD protein] (PMID 35331853)
- Quercetin inhibits the reaction [Lipopolysaccharides results in increased expression of PYCARD protein] (PMID 34791735)
- Quercetin promotes the reaction [Acetylcysteine inhibits the reaction [Lipopolysaccharides results in increased expression of PYCARD protein]] (PMID 34791735)
- Resveratrol inhibits the reaction [[Lipopolysaccharides co-treated with Adenosine Triphosphate] results in decreased expression of PYCARD mRNA] (PMID 24149798)
- [S-(1,2-dichlorovinyl)cysteine affects the susceptibility to Lipopolysaccharides] which results in increased expression of PYCARD mRNA (PMID 35811015)
- [S-(1,2-dichlorovinyl)cysteine co-treated with Lipopolysaccharides] results in decreased expression of PYCARD mRNA (PMID 35811015)
- [S-(1,2-dichlorovinyl)cysteine affects the susceptibility to Lipopolysaccharides] which results in increased expression of PYCARD-AS1 mRNA (PMID 35811015)
- [S-(1,2-dichlorovinyl)cysteine affects the susceptibility to Lipopolysaccharides] which results in increased expression of PYHIN1 mRNA (PMID 35811015)
- [S-(1,2-dichlorovinyl)cysteine co-treated with Lipopolysaccharides] results in decreased expression of PYROXD2 mRNA (PMID 35811015)
- [S-(1,2-dichlorovinyl)cysteine affects the susceptibility to Lipopolysaccharides] which results in increased expression of QRFP mRNA (PMID 35811015)
- [S-(1,2-dichlorovinyl)cysteine affects the susceptibility to Lipopolysaccharides] which results in increased expression of RAB11FIP4 mRNA (PMID 35811015)
- [S-(1,2-dichlorovinyl)cysteine co-treated with Lipopolysaccharides] results in decreased expression of RAB11FIP4 mRNA (PMID 35811015)
- [S-(1,2-dichlorovinyl)cysteine co-treated with Lipopolysaccharides] results in decreased expression of RAB11FIP5 mRNA (PMID 35811015)
- [S-(1,2-dichlorovinyl)cysteine affects the susceptibility to Lipopolysaccharides] which results in increased expression of RAB33A mRNA (PMID 35811015)
- [S-(1,2-dichlorovinyl)cysteine co-treated with Lipopolysaccharides] results in decreased expression of RAB37 mRNA (PMID 35811015)
- [S-(1,2-dichlorovinyl)cysteine affects the susceptibility to Lipopolysaccharides] which results in increased expression of RAB3C mRNA (PMID 35811015)
- [S-(1,2-dichlorovinyl)cysteine co-treated with Lipopolysaccharides] results in increased expression of RAB3C mRNA (PMID 35811015)
- [S-(1,2-dichlorovinyl)cysteine affects the susceptibility to Lipopolysaccharides] which results in increased expression of RAB3D mRNA (PMID 35811015)
- [S-(1,2-dichlorovinyl)cysteine co-treated with Lipopolysaccharides] results in decreased expression of RAB3D mRNA (PMID 35811015)
- [S-(1,2-dichlorovinyl)cysteine co-treated with Lipopolysaccharides] results in decreased expression of RAB3IL1 mRNA (PMID 35811015)
- [S-(1,2-dichlorovinyl)cysteine affects the susceptibility to Lipopolysaccharides] which results in increased expression of RAB42 mRNA (PMID 35811015)
- Azithromycin inhibits the reaction [Lipopolysaccharides results in increased activity of RAC1 protein] (PMID 21417583)
- farnesyl pyrophosphate inhibits the reaction [Simvastatin inhibits the reaction [Lipopolysaccharides results in increased activity of RAC1 protein]] (PMID 18625914)
- farnesyl pyrophosphate inhibits the reaction [Simvastatin inhibits the reaction [Lipopolysaccharides results in increased localization of RAC1 protein]] (PMID 18625914)
- geranylgeranyl pyrophosphate inhibits the reaction [Simvastatin inhibits the reaction [Lipopolysaccharides results in increased activity of RAC1 protein]] (PMID 18625914)
- geranylgeranyl pyrophosphate inhibits the reaction [Simvastatin inhibits the reaction [Lipopolysaccharides results in increased localization of RAC1 protein]] (PMID 18625914)
- Simvastatin inhibits the reaction [Lipopolysaccharides results in increased activity of RAC1 protein] (PMID 18625914)
- Simvastatin inhibits the reaction [Lipopolysaccharides results in increased localization of RAC1 protein] (PMID 18625914)
- Simvastatin inhibits the reaction [Lipopolysaccharides results in increased prenylation of RAC1 protein] (PMID 18625914)
- [usnic acid co-treated with Lipopolysaccharides] results in decreased expression of RAD50 mRNA (PMID 22777745)
- [S-(1,2-dichlorovinyl)cysteine co-treated with Lipopolysaccharides] results in decreased expression of RADIL mRNA (PMID 35811015)
- [S-(1,2-dichlorovinyl)cysteine affects the susceptibility to Lipopolysaccharides] which results in increased expression of RADX mRNA (PMID 35811015)
- [S-(1,2-dichlorovinyl)cysteine co-treated with Lipopolysaccharides] results in decreased expression of RADX mRNA (PMID 35811015)
- [S-(1,2-dichlorovinyl)cysteine affects the susceptibility to Lipopolysaccharides] which results in increased expression of RANBP3L mRNA (PMID 35811015)
- S-(1,2-dichlorovinyl)cysteine inhibits the reaction [Lipopolysaccharides results in decreased expression of RANP4 mRNA] (PMID 35811015)
- [S-(1,2-dichlorovinyl)cysteine affects the susceptibility to Lipopolysaccharides] which results in increased expression of RAP2C mRNA (PMID 35811015)
- S-(1,2-dichlorovinyl)cysteine inhibits the reaction [Lipopolysaccharides results in increased expression of RAP2CP1 mRNA] (PMID 35811015)
- [Lipopolysaccharides co-treated with Resveratrol] results in decreased expression of RAPH1 mRNA (PMID 26667767)
- Lipopolysaccharides promotes the reaction [Tretinoin results in increased expression of RARA mRNA] (PMID 17216566)
- [S-(1,2-dichlorovinyl)cysteine affects the susceptibility to Lipopolysaccharides] which results in increased expression of RARA-AS1 mRNA (PMID 35811015)
- [S-(1,2-dichlorovinyl)cysteine co-treated with Lipopolysaccharides] results in increased expression of RARA-AS1 mRNA (PMID 35811015)
- [S-(1,2-dichlorovinyl)cysteine affects the susceptibility to Lipopolysaccharides] which results in increased expression of RARG mRNA (PMID 35811015)
- [S-(1,2-dichlorovinyl)cysteine co-treated with Lipopolysaccharides] results in decreased expression of RARG mRNA (PMID 35811015)
- [S-(1,2-dichlorovinyl)cysteine affects the susceptibility to Lipopolysaccharides] which results in increased expression of RARRES1 mRNA (PMID 35811015)
- [Acetaminophen co-treated with Lipopolysaccharides] results in decreased expression of RARS2 mRNA (PMID 31059760)
- [S-(1,2-dichlorovinyl)cysteine affects the susceptibility to Lipopolysaccharides] which results in increased expression of RASA1 mRNA (PMID 35811015)
- [S-(1,2-dichlorovinyl)cysteine co-treated with Lipopolysaccharides] results in decreased expression of RASA1 mRNA (PMID 35811015)
- [S-(1,2-dichlorovinyl)cysteine affects the susceptibility to Lipopolysaccharides] which results in increased expression of RASAL1 mRNA (PMID 35811015)
- [S-(1,2-dichlorovinyl)cysteine co-treated with Lipopolysaccharides] results in decreased expression of RASAL1 mRNA (PMID 35811015)
- [S-(1,2-dichlorovinyl)cysteine affects the susceptibility to Lipopolysaccharides] which results in increased expression of RASAL2-AS1 mRNA (PMID 35811015)
- [S-(1,2-dichlorovinyl)cysteine affects the susceptibility to Lipopolysaccharides] which results in increased expression of RASD2 mRNA (PMID 35811015)
- [S-(1,2-dichlorovinyl)cysteine co-treated with Lipopolysaccharides] results in decreased expression of RASD2 mRNA (PMID 35811015)
- [S-(1,2-dichlorovinyl)cysteine affects the susceptibility to Lipopolysaccharides] which results in increased expression of RASGEF1B mRNA (PMID 35811015)
- [S-(1,2-dichlorovinyl)cysteine co-treated with Lipopolysaccharides] results in decreased expression of RASGEF1C mRNA (PMID 35811015)
- S-(1,2-dichlorovinyl)cysteine inhibits the reaction [Lipopolysaccharides results in increased expression of RASGRP1 mRNA] (PMID 35811015)
- [S-(1,2-dichlorovinyl)cysteine co-treated with Lipopolysaccharides] results in decreased expression of RASGRP3 mRNA (PMID 35811015)
- [S-(1,2-dichlorovinyl)cysteine co-treated with Lipopolysaccharides] results in increased expression of RASL11A mRNA (PMID 35811015)
- S-(1,2-dichlorovinyl)cysteine inhibits the reaction [Lipopolysaccharides results in increased expression of RASL11A mRNA] (PMID 35811015)
- [S-(1,2-dichlorovinyl)cysteine affects the susceptibility to Lipopolysaccharides] which results in increased expression of RASSF10 mRNA (PMID 35811015)
- [S-(1,2-dichlorovinyl)cysteine co-treated with Lipopolysaccharides] results in decreased expression of RASSF10 mRNA (PMID 35811015)
- S-(1,2-dichlorovinyl)cysteine inhibits the reaction [Lipopolysaccharides results in increased expression of RASSF6 mRNA] (PMID 35811015)
- [S-(1,2-dichlorovinyl)cysteine affects the susceptibility to Lipopolysaccharides] which results in increased expression of RASSF7 mRNA (PMID 35811015)
- [S-(1,2-dichlorovinyl)cysteine co-treated with Lipopolysaccharides] results in increased expression of RBM12B-AS1 mRNA (PMID 35811015)
- [S-(1,2-dichlorovinyl)cysteine affects the susceptibility to Lipopolysaccharides] which results in increased expression of RBM17 mRNA (PMID 35811015)
- [S-(1,2-dichlorovinyl)cysteine co-treated with Lipopolysaccharides] results in decreased expression of RBP7 mRNA (PMID 35811015)
- [S-(1,2-dichlorovinyl)cysteine co-treated with Lipopolysaccharides] results in decreased expression of RCAN3 mRNA (PMID 35811015)
- [S-(1,2-dichlorovinyl)cysteine affects the susceptibility to Lipopolysaccharides] which results in increased expression of RCN1 mRNA (PMID 35811015)
- [S-(1,2-dichlorovinyl)cysteine affects the susceptibility to Lipopolysaccharides] which results in increased expression of RCN1P2 mRNA (PMID 35811015)
- [S-(1,2-dichlorovinyl)cysteine affects the susceptibility to Lipopolysaccharides] which results in increased expression of RCOR2 mRNA (PMID 35811015)
- [S-(1,2-dichlorovinyl)cysteine co-treated with Lipopolysaccharides] results in decreased expression of RCOR2 mRNA (PMID 35811015)
- [S-(1,2-dichlorovinyl)cysteine affects the susceptibility to Lipopolysaccharides] which results in increased expression of RDH12 mRNA (PMID 35811015)
- [S-(1,2-dichlorovinyl)cysteine co-treated with Lipopolysaccharides] results in increased expression of RDH12 mRNA (PMID 35811015)
- [S-(1,2-dichlorovinyl)cysteine affects the susceptibility to Lipopolysaccharides] which results in increased expression of REC8 mRNA (PMID 35811015)
- daphnetin inhibits the reaction [Lipopolysaccharides results in increased expression of REG3A protein] (PMID 37209277)
- REG3A protein inhibits the reaction [daphnetin inhibits the reaction [Lipopolysaccharides results in increased phosphorylation of STAT3 protein]] (PMID 37209277)
- REG3A protein inhibits the reaction [daphnetin inhibits the reaction [Lipopolysaccharides results in increased secretion of TNF protein]] (PMID 37209277)
- [Lipopolysaccharides co-treated with Tetradecanoylphorbol Acetate] results in increased expression of REL mRNA (PMID 9122163)
- [Nickel co-treated with Lipopolysaccharides] affects the localization of REL protein (PMID 22287454)
- phenethyl isothiocyanate inhibits the reaction [Lipopolysaccharides results in increased expression of REL mRNA] (PMID 23724058)
- [S-(1,2-dichlorovinyl)cysteine affects the susceptibility to Lipopolysaccharides] which results in increased expression of REL mRNA (PMID 35811015)
- [S-(1,2-dichlorovinyl)cysteine co-treated with Lipopolysaccharides] results in increased expression of REL mRNA (PMID 35811015)
- 15-deoxy-delta(12,14)-prostaglandin J2 inhibits the reaction [Lipopolysaccharides results in increased activity of RELA protein] (PMID 20174873)
- 1'-acetoxychavicol acetate inhibits the reaction [Lipopolysaccharides results in increased activity of RELA protein] (PMID 15905586)
- 2-(4-morpholinyl)-8-phenyl-4H-1-benzopyran-4-one inhibits the reaction [Lipopolysaccharides results in increased localization of RELA protein] (PMID 22003094)
- 2-(4-morpholinyl)-8-phenyl-4H-1-benzopyran-4-one inhibits the reaction [Lipopolysaccharides results in increased phosphorylation of RELA protein] (PMID 22003094)
- [3-hydro-2,2,5,6-tetramethylpyrazine co-treated with Lipopolysaccharides] results in decreased phosphorylation of RELA protein (PMID 32612008)
- 3-hydro-2,2,5,6-tetramethylpyrazine inhibits the reaction [Lipopolysaccharides results in increased expression of and affects the localization of RELA protein] (PMID 32612008)
- 4-phenylbutyric acid inhibits the reaction [Lipopolysaccharides affects the localization of RELA protein] (PMID 28245985)
- Acetylcysteine inhibits the reaction [Acrolein promotes the reaction [Lipopolysaccharides results in increased phosphorylation of RELA protein]] (PMID 36055550)
- Acetylcysteine inhibits the reaction [Lipopolysaccharides promotes the reaction [Acrolein results in increased phosphorylation of RELA protein]] (PMID 36055550)
- Acetylcysteine inhibits the reaction [Lipopolysaccharides results in increased phosphorylation of RELA protein] (PMID 36055550)
- Acrolein promotes the reaction [Lipopolysaccharides results in increased phosphorylation of RELA protein] (PMID 36055550)
- [Adenosine Triphosphate co-treated with Lipopolysaccharides] affects the localization of RELA protein (PMID 24149798)
- Amifostine inhibits the reaction [Lipopolysaccharides results in increased phosphorylation of RELA protein] (PMID 19010997)
- Amino Acids, Peptides, and Proteins inhibits the reaction [Lipopolysaccharides results in increased localization of RELA protein] (PMID 22003094)
- Amino Acids, Peptides, and Proteins inhibits the reaction [Lipopolysaccharides results in increased phosphorylation of RELA protein] (PMID 22003094)
- apigenin-6,8-di-C-glycopyranoside inhibits the reaction [Lipopolysaccharides results in increased localization of RELA protein] (PMID 29567563)
- Aspirin inhibits the reaction [Lipopolysaccharides results in increased expression of RELA protein] (PMID 10328874)
- atractylodin inhibits the reaction [Lipopolysaccharides results in increased phosphorylation of and affects the localization of RELA protein] (PMID 34152691)
- Bee Venoms inhibits the reaction [Lipopolysaccharides results in increased localization of RELA protein] (PMID 18507870)
- bisphenol A diglycidyl ether inhibits the reaction [Docosahexaenoic Acids inhibits the reaction [Lipopolysaccharides results in increased activity of RELA protein]] (PMID 15698426)
- bisphenol A diglycidyl ether inhibits the reaction [Eicosapentaenoic Acid inhibits the reaction [Lipopolysaccharides results in increased activity of RELA protein]] (PMID 15698426)
- Cadmium inhibits the reaction [Lipopolysaccharides results in increased phosphorylation of RELA protein] (PMID 27496894)
- Calcitriol inhibits the reaction [Lipopolysaccharides results in increased activity of RELA protein] (PMID 22615136)
- Cholesterol, HDL inhibits the reaction [Lipopolysaccharides results in increased activity of RELA protein] (PMID 20972769)
- Cilostazol inhibits the reaction [Lipopolysaccharides results in increased expression of RELA protein] (PMID 20131233)
- cobaltiprotoporphyrin inhibits the reaction [Lipopolysaccharides results in increased expression of RELA protein] (PMID 20131233)
- CRT 0066101 inhibits the reaction [Lipopolysaccharides results in increased phosphorylation of RELA protein] (PMID 37182445)
- Dicumarol inhibits the reaction [Lipopolysaccharides results in increased activity of RELA protein] (PMID 10531305)
- Docosahexaenoic Acids inhibits the reaction [Lipopolysaccharides results in increased activity of RELA protein] (PMID 15698426)
- ebselen inhibits the reaction [Lipopolysaccharides affects the localization of and affects the activity of RELA protein] (PMID 14572605)
- Eicosapentaenoic Acid inhibits the reaction [Lipopolysaccharides results in increased activity of RELA protein] (PMID 15698426)
- entinostat inhibits the reaction [Lipopolysaccharides affects the localization of RELA protein] (PMID 20421217)
- ethyl 6-(N-(2-chloro-4-fluorophenyl)sulfamoyl)cyclohex-1-ene-1-carboxylate inhibits the reaction [Lipopolysaccharides results in increased phosphorylation of RELA protein] (PMID 28223195)
- Fluorocarbons inhibits the reaction [Lipopolysaccharides results in increased localization of RELA protein] (PMID 21933601)
- fraxinellone inhibits the reaction [Lipopolysaccharides results in increased phosphorylation of and affects the localization of RELA protein] (PMID 25448682)
- glucosamine 6-O-sulfate inhibits the reaction [Lipopolysaccharides results in increased expression of RELA protein] (PMID 21877189)
- Histamine promotes the reaction [Lipopolysaccharides affects the localization of RELA protein] (PMID 11336536)
- honokiol inhibits the reaction [Lipopolysaccharides results in increased phosphorylation of RELA protein] (PMID 21147091)
